Glycogen biosynthesis in Myxococcus xanthus (strain DK1622)

Class: Glycan biosynthesis

Member: Glycogen synthase, gene glgA (MXAN_1296), UniProt Q1DCS0, EC 2.4.1.21
  [(1->4)-alpha-D-glucosyl](n) + ADP-alpha-D-glucose = [(1->4)-alpha-D-glucosyl](n+1) + ADP + H(+) [RHEA:18189]
  Function: Synthesizes alpha-1,4-glucan chains using ADP-glucose.
  Evidence for the pathway: by sequence model
Member: 1,4-alpha-glucan branching enzyme GlgB, gene glgB (MXAN_3682), UniProt Q1D654, EC 2.4.1.18
  Transfers a segment of a (1->4)-alpha-D-glucan chain to a primary hydroxy group in a similar glucan chain.
  Function: Catalyzes the formation of the alpha-1,6-glucosidic linkages in glycogen by scission of a 1,4-alpha-linked oligosaccharide from growing alpha-1,4-glucan chains and the subsequent attachment of the oligosaccharide to the alpha-1,6 position.
  Evidence for the pathway: by sequence model
Member: Glucose-1-phosphate adenylyltransferase, gene glgC (MXAN_1524), UniProt Q1DC47, EC 2.7.7.27
  alpha-D-glucose 1-phosphate + ATP + H(+) = ADP-alpha-D-glucose + diphosphate [RHEA:12120]
  Evidence for the pathway: by sequence model
